# D-arabinitol dehydrogenase (NADP+)
EC 1.1.1.287
Class: Oxidoreductases > Acting on the CH-OH group of donors > With NAD+ or NADP+ as acceptor
Systematic name: D-arabinitol:NADP+ oxidoreductase
Also called: NADP+-dependent D-arabitol dehydrogenase; ARD1p; D-arabitol dehydrogenase 1

Reaction
- (1) D-arabinitol + NADP+ = D-xylulose + NADPH + H+
- (2) D-arabinitol + NADP+ = D-ribulose + NADPH + H+

Reactions in KEGG
- D-Arabitol + NADP+ <=> D-Xylulose + NADPH + H+ (R07143)
- D-Arabitol + NADP+ <=> D-Ribulose + NADPH + H+ (R07144)

Substrates
- D-arabinitol; NADP+

Products
- D-xylulose; NADPH; H+; D-ribulose

Pathways
- Pentose and glucuronate interconversions (map00040)
- Metabolic pathways (map01100)

Comment
- The enzyme from the rust fungus Uromyces fabae can use D-arabinitol and D-mannitol as substrates in the forward direction and D-xylulose, D-ribulose and, to a lesser extent, D-fructose as substrates in the reverse direction. This enzyme carries out the reactions of both EC 1.1.1.11, D-arabinitol 4-dehydrogenase and EC 1.1.1.250, D-arabinitol 2-dehydrogenase, but unlike them, uses NADP+ rather than NAD+ as cofactor. D-Arabinitol is capable of quenching reactive oxygen species involved in defense reactions of the host plant.

Orthologs
- D-arabinitol dehydrogenase (NADP+) (ARD1, K17818)

History
- EC 1.1.1.287 created 2005

References
- Link T et al. Characterization of a novel NADP(+)-dependent D-arabitol dehydrogenase from the plant pathogen Uromyces fabae. Biochem J 389:289-95 (2005) PMID:15796718
